# 7,9,12-Decaketide intermediate 5 <=> 7,9,12-Decaketide intermediate 6 + 2 H2O
KEGG reaction R09267

Equation:
7,9,12-Decaketide intermediate 5 <=> 7,9,12-Decaketide intermediate 6 + 2 H2O

Compounds:
- H2O (C00001, H2O)
- 7,9,12-Decaketide intermediate 5 (C18334, C21H25O10SR)
- 7,9,12-Decaketide intermediate 6 (C18335, C21H21O8SR)

Substrate-product pairs:
- 7,9,12-Decaketide intermediate 5 / 7,9,12-Decaketide intermediate 6 (RC02546)

Pathways:
- Biosynthesis of type II polyketide backbone (map01056)
- Metabolic pathways (map01100)
- Biosynthesis of secondary metabolites (map01110)

Enzymes:
- (EC 4.2.1.-)

Orthologs:
- bifunctional aromatase (cyclase/dehydratase) (snoaE, aknE1, K15884)
